GDP-L-fucose biosynthesis II (from L-fucose)
Source: HumanCyc, through Pathway Commons. Organism: Homo sapiens.
Genes (2): FCSK, FPGT
Small molecules (3): GDP-beta-L-fucose(2-); L-fucopyranose; beta-L-fucose 1-phosphate(2-)
Pathway Commons derived these pairs by rule from the database's reactions. Any PMIDs belong to those reactions, and may not test the pair.

Relations between its molecules:
- FCSK catalyses a step that precedes the step catalysed by FPGT [PMID 12056818, 16086588].
- L-fucopyranose is consumed under control of FCSK.
- beta-L-fucose 1-phosphate(2-) is consumed under control of FPGT.
- L-fucopyranose is used to produce beta-L-fucose 1-phosphate(2-).
- beta-L-fucose 1-phosphate(2-) is used to produce GDP-beta-L-fucose(2-).
- FCSK controls production of beta-L-fucose 1-phosphate(2-).
- FPGT controls production of GDP-beta-L-fucose(2-).